7,3',4'-trimethylquercetin
Mus musculus, Comparative Toxicogenomics Database, MeSH C073946

7,3',4'-trimethylquercetin results in increased expression of protein:
- Mitf (PMID 24853321)

Effects on cell and tissue processes:
- 7,3',4'-trimethylquercetin results in increased melanin biosynthetic process, in Skin, Cell Line, Tumor (PMID 24853321)
